MNXR152034: UDPglucose:cis-p-coumarate beta-D-glucosyltransferase

Reaction: UDP (MNXM1102128) + H(+) (MNXM1) + 4'-O-beta-D-glucosyl-cis-4-coumarate (MNXM3857) = UDP-alpha-D-glucose (MNXM1364019) + cis-4-coumarate (MNXM5088)
Mass and charge balanced.
EC numbers: 2.4.1.209 (cis-p-coumarate glucosyltransferase)

The same reaction in each source database:
- KEGG R05324 (UDPglucose:cis-p-coumarate beta-D-glucosyltransferase): UDP-glucose + cis-p-Coumarate <=> 4'-O-beta-D-Glucosyl-cis-p-coumarate + UDP
- MetaCyc 2.4.1.209-RXN: UDP-alpha-D-glucose + cis-4-coumarate => UDP + 4'-O-beta-D-glucosyl-cis-4-coumarate + H+
- Rhea 13129: cis-4-coumarate + UDP-alpha-D-glucose = 4'-O-beta-D-glucosyl-cis-4-coumarate + UDP + H(+)
- ModelSEED rxn06897 (UDPglucose:cis-p-coumarate beta-D-glucosyltransferase; R05324; UDP-glucose:cis-p-coumarate beta-D-glucosyltransferase; cis-p-coumarate glucosyltransferase): UDP-glucose + cis-p-Coumarate = UDP + 4'-O-beta-D-Glucosyl-cis-p-coumarate
- ModelSEED rxn17562 (UDP-glucose:cis-p-coumarate beta-D-glucosyltransferase; 2.4.1.209-RXN.c; cis-p-coumarate glucosyltransferase): cis-p-Coumarate + UDP-GLUCOSE = UDP + 4'-O-beta-D-Glucosyl-cis-p-coumarate
